Malonyl-CoA biosynthesis in Escherichia coli O45:K1 (strain S88 / ExPEC)

Class: Lipid metabolism

Sub-pathway: malonyl-CoA from acetyl-CoA
Step 1 of 1: Acetyl-coenzyme A carboxylase carboxyl transferase subunit alpha, gene accA (ECS88_0196), UniProt B7MBG6, EC 2.1.3.15
  N(6)-carboxybiotinyl-L-lysyl-[protein] + acetyl-CoA = N(6)-biotinyl-L-lysyl-[protein] + malonyl-CoA [RHEA:54728]
  Location: Cytoplasm
  Function: Component of the acetyl coenzyme A carboxylase (ACC) complex. First, biotin carboxylase catalyzes the carboxylation of biotin on its carrier protein (BCCP) and then the CO(2) group is transferred by the carboxyltransferase to acetyl-CoA to form malonyl-CoA.
  Evidence for the pathway: by sequence model
